# fabG3 (3-alpha-(or 20-beta)-hydroxysteroid dehydrogenase, P9WGT1), Mycobacterium tuberculosis H37Rv

Lipid metabolism enzyme curated in SwissLipids (SLP:000001178). Curated reactions: 2.

1. androsterone + NAD+ => NADH + 5alpha-androstane-3,17-dione + H+ (RHEA:20382)
2. NAD+ + (20R)-20-hydroxypregn-4-en-3-one => NADH + progesterone + H+ (RHEA:46017)